Triamcinolone Acetonide
Homo sapiens, Comparative Toxicogenomics Database, MeSH D014222

Triamcinolone Acetonide results in decreased expression of protein:
- MKI67, NR3C1, VEGFA (PMID 16029572)

Triamcinolone Acetonide results in decreased secretion of protein:
- CSF2 (PMID 10868704)

Triamcinolone Acetonide results in decreased expression of mRNA:
- CYP2S1 (PMID 22155357)

Triamcinolone Acetonide results in increased expression of mRNA:
- CYP3A5 (PMID 24555085)

Triamcinolone Acetonide binds to protein:
- NR3C1 (PMID 16507850)

Triamcinolone Acetonide results in decreased activity of protein:
- PLA2G4A (PMID 15337628)

Interactions in context:
- Triamcinolone Acetonide inhibits the reaction [TNF protein results in increased secretion of CCL5 protein] (PMID 10903220)
- Triamcinolone Acetonide promotes the reaction [Paraquat results in increased expression of CCN2 mRNA] (PMID 15728566)
- Triamcinolone Acetonide inhibits the reaction [IL1B protein results in increased secretion of CSF2 protein] (PMID 10460758)
- Ketoconazole inhibits the reaction [Triamcinolone Acetonide results in increased expression of CYP3A5 mRNA] (PMID 24555085)
- Triamcinolone Acetonide inhibits the reaction [IL1B protein results in increased abundance of Thromboxane B2] (PMID 15337628)
- Triamcinolone Acetonide inhibits the reaction [IL1B protein results in increased expression of TNF protein] (PMID 15337628)
- Triamcinolone Acetonide inhibits the reaction [Lipopolysaccharides results in increased expression of IL1B protein] (PMID 15337628)
- Triamcinolone Acetonide binds to and affects the localization of NR3C1 protein (PMID 15705660)
- [Triamcinolone Acetonide binds to NR3C1 protein] which results in decreased secretion of VEGFA protein (PMID 16029572)
- Triamcinolone Acetonide results in increased cleavage of and results in increased activity of and affects the localization of SERPINB1 protein modified form (PMID 25447644)
- Triamcinolone Acetonide inhibits the reaction [SLC22A2 protein results in increased uptake of 4-(4-dimethylaminostyryl)-1-methylpyridinium] (PMID 21599003)
- Triamcinolone Acetonide inhibits the reaction [Paraquat results in increased expression of TGFB1 mRNA] (PMID 15728566)
- Triamcinolone Acetonide inhibits the reaction [Lipopolysaccharides results in increased expression of TNF protein] (PMID 15337628)
- Triamcinolone Acetonide inhibits the reaction [TNF protein results in increased expression of VCAM1 protein] (PMID 10100995)
- Triamcinolone Acetonide inhibits the reaction [cobaltous chloride results in increased expression of VEGFA mRNA] (PMID 16249516)
- Triamcinolone Acetonide inhibits the reaction [cobaltous chloride results in increased secretion of VEGFA protein] (PMID 16249516)
- Triamcinolone Acetonide inhibits the reaction [Paraquat results in increased expression of VEGFA mRNA] (PMID 15728566)

Effects on cell and tissue processes:
- Triamcinolone Acetonide results in decreased histamine secretion mediated by immunoglobulin, in Basophils, Cells, Cultured (PMID 6180017)
- Triamcinolone Acetonide results in increased positive regulation of cell death, in Dermis, Microvessels, Endothelial Cells, Cell Line, Transformed (PMID 25447644)
